Pathway figure: The p25/cdk5 signaling pathway after ischemia/reperfusion injury and its                             correlation with AD
Paper: The Potential for Estrogens in Preventing Alzheimer's                     Disease and Vascular Dementia. James W. Simpkins, et al. Ther Adv Neurol Disord. 2009 Jan;2(1):31-49. PMC2771945, Figure 1

Caption: The p25/cdk5 signaling pathway after ischemia/reperfusion injury and its correlation with AD.
